L-tryptophan:NADPH oxidoreductase (5-brominating)
KEGG reaction R13631

Equation:
L-Tryptophan + NADPH + Bromide + Oxygen + H+ <=> 5-Bromo-L-tryptophan + NADP+ + 2 H2O

Substrate-product pairs:
* L-Tryptophan / 5-Bromo-L-tryptophan (RC01637)

Pathways:
* Biosynthesis of various other secondary metabolites (map00997)
* Metabolic pathways (map01100)
* Biosynthesis of secondary metabolites (map01110)

Modules:
* Aetokthonotoxin biosynthesis, tryptophan => aetokthonotoxin (M01073)

Enzymes:
* tryptophan 5-brominase (NADPH) (EC 1.14.19.82)

Orthologs:
* tryptophan 5-brominase (NADPH) (aetF, K28723)
* tryptophan 5-brominase (NADPH) (sktB, K28724)
